A drug

Properties:
* Formula: C22H44N6O10. H2SO4
* Exact mass: 650.2793
* Mol weight: 650.70

Efficacy:
* Antibacterial, Protein biosynthesis inhibitor

Targets:
* 30S ribosomal subunit

Pathways of the targets:
* Ribosome (ko03010)

Class:
* Antibacterial
* DG01447  Aminoglycoside antibiotic

Name of this drug: Arbekacin sulfate (JP19)
KEGG drug D01523
Also called: Habekacin (TN)

Classification:
* Anatomical Therapeutic Chemical (ATC) classification > J ANTIINFECTIVES FOR SYSTEMIC USE > J01 ANTIBACTERIALS FOR SYSTEMIC USE > J01G AMINOGLYCOSIDE ANTIBACTERIALS > J01GB Other aminoglycosides > J01GB12 Arbekacin
* Therapeutic category of drugs in Japan > 6  Agents against pathologic organisms and parasites > 61  Antibiotics > 611  Acting mainly on gram-positive bacteria > 6119  Others
* Drug groups > Antibacterial > DG01447  Aminoglycoside antibiotic > DG00614  Arbekacin
* Drug classes > Antibacterial > DG01447  Aminoglycoside antibiotic
* Antimicrobials > Antibacterials > Protein biosynthesis inhibitor > Aminoglycoside
* Drugs listed in the Japanese Pharmacopoeia > Chemicals

Comment:
* Therapeutic category: 6119
* ATC code: J01GB12
* Chemical structure group: DG00614
* Product (DG00614): D01523<JP>

Cross-references:
* CAS: 104931-87-5
* PubChem: 7848586
* ChEBI: 31233
* LigandBox: D01523
